CPD-18867 (cpd36314) in ModelSEED biochemistry

formula C34H32MgN4O4R3, charge -1; SMILES *Cc1c2c3[n]4c1=CC1=[N]5->[Mg]46<-[N]4=C(C=3CC2=O)[C@@H](CCC(=O)[O-])[C@H](C)C4=C(C)c2c(C)c(C(C)O)c([n]26)C=C5C(C)=C1CC(*)*

Synonyms: a bacteriochlorophyllide c

MetaCyc CPD-18867

Formed in:
- S-Adenosyl-L-methionine + CPD-18866 <=> S-Adenosyl-homocysteine + H+ + CPD-18867 (rxn41738)
Consumed in:
- H2O + 2 S-Adenosyl-L-methionine + CPD-18867 <=> 2 L-Methionine + 2 H+ + 2 5'-Deoxyadenosine + Chlorophyllide-e (rxn41667)
- H+ + Farnesyldiphosphate + CPD-18867 <=> PPi + Bacterio-chlorophyll c (rxn43027)
- H2O + S-Adenosyl-L-methionine + CPD-18867 <=> L-Methionine + H+ + 5'-Deoxyadenosine + 7-hydroxy-bacteriochlorophyllide-c (rxn45322)